Candidate Homo sapiens genes, from OCR of the figure and alias matching: CDC42, DOCK11, CTD, ATR, TDP2, PCNA

Caption: The proposed hypothesis explains the mechanism for the role of DOCK11 in HBV cccDNA formation and its modulation of histone modifications and RNA Pol II on HBV cccDNA. DOCK11 activates CDC42 to stimulate actin polymerization, thereby activating the ATR signaling pathway and facilitating cccDNA formation [25]. Additionally, DOCK11 triggers the CDC42-mediated pathway, regulating downstream molecules such as SET9 (a lysine methyltransferase), C-terminal domain (CTD) phosphatases, and CTD kinase to modulate H3K4 methylation and phosphorylation status within the RNA Pol IIA CTD, ultimately maintaining cccDNA [26]
Paper: Roles Played by DOCK11, a Guanine Nucleotide Exchange Factor, in HBV Entry and Persistence in Hepatocytes. Ying-Yi Li, et al. Viruses. 2024 May;16(5). PMC11125634, F4
Pathway figure: Proposed hypothesis explains the mechanism for the role of DOCK11 in HBV cccDNA formation and its modulation of histone modifications and RNA Pol II on HBV cccDNA
